MNXR108945: 1,1,1-trichloro-2,2-bis(4-chlorophenyl)ethane chloride-lyase

Reaction: H(+) (MNXM1) + 1,1-dichloro-2,2-bis(4-chlorophenyl)ethylene (MNXM2814) + chloride (MNXM735978) = 1,1,1-trichloro-2,2-bis(4-chlorophenyl)ethane (MNXM2659)
Mass and charge balanced.
Compounds:
- H(+) (MNXM1; mnx:PROTON), H, charge 1, SMILES [H+]
- 1,1-dichloro-2,2-bis(4-chlorophenyl)ethylene (MNXM2814; chebi:16598), C14H8Cl4, charge 0, SMILES ClC1=CC=C(C(C2=CC=C(Cl)C=C2)=C(Cl)Cl)C=C1
- chloride (MNXM735978; chebi:17996), Cl, charge -1, SMILES [Cl-]
- 1,1,1-trichloro-2,2-bis(4-chlorophenyl)ethane (MNXM2659; chebi:16130), C14H9Cl5, charge 0, SMILES ClC1=CC=C(C(C2=CC=C(Cl)C=C2)C(Cl)(Cl)Cl)C=C1
EC numbers: 4.5.1.1 (DDT-dehydrochlorinase)

The same reaction in each source database:
- KEGG R04522 (1,1,1-trichloro-2,2-bis(4-chlorophenyl)ethane chloride-lyase): DDT <=> 1,1-Dichloro-2,2-bis(4-chlorophenyl)ethylene + Hydrochloric acid
- MetaCyc DDT-DEHYDROCHLORINASE-RXN: 1,1,1-trichloro-2,2-bis(4-chlorophenyl)ethane => H+ + 1,1-dichloro-2,2-bis(4-chlorophenyl)ethylene + chloride
- Rhea 19217: 1,1,1-trichloro-2,2-bis(4-chlorophenyl)ethane = 1,1-dichloro-2,2-bis(4-chlorophenyl)ethylene + chloride + H(+)
- ModelSEED rxn03116 (1,1,1-Trichloro-2,2-bis(4-chlorophenyl)ethane chloride-lyase; 1,1,1-trichloro-2,2-bis(4-chlorophenyl)ethane chloride-lyase; 1,1,1-trichloro-2,2-bis(4-chlorophenyl)ethane chloride-lyase [1,1-dichloro-2,2-bis(4-chlorophenyl)ethylene-forming]; DDT-ase; DDT-dehydrochlorinase; DDTase; R04522): DDT = H+ + Cl- + DDE
